RHEA:65312: meromycolic acid 3-oxoacyl-(acyl carrier protein) synthase I

Enzyme classification: EC 2.3.1.293, meromycolic acid 3-oxoacyl-(acyl carrier protein) synthase I
Equation: an ultra-long-chain mono-unsaturated fatty acyl-[ACP] + malonyl-[ACP] + H(+) = a 3-oxo-ultra-long-chain mono-unsaturated fatty acyl-[ACP] + holo-[ACP] + CO2
Left side:
- an ultra-long-chain mono-unsaturated fatty acyl-[ACP]: GENERIC:16775; reactive part an ultra-long-chain mono-unsaturated fatty acyl-pantetheine-4'-phosphoryl-L-serine residue (CHEBI:156399)
- malonyl-[ACP]: GENERIC:9623; reactive part O-(S-malonylpantetheine-4'-phosphoryl)-L-serine residue (CHEBI:78449)
- H(+) [hydron]: CHEBI:15378; formula H, charge 1; SMILES [H+]
Right side:
- a 3-oxo-ultra-long-chain mono-unsaturated fatty acyl-[ACP]: GENERIC:16765; reactive part a 3-oxo-ultra-long-chain mono-unsaturated fatty acyl-pantetheine-4'-phosphoryl-L-serine residue (CHEBI:156400)
- holo-[ACP]: GENERIC:9685; reactive part O-(pantetheine-4'-phosphoryl)-L-serine residue (CHEBI:64479)
- CO2 [carbon dioxide]: CHEBI:16526; formula CO2, charge 0; SMILES O=C=O
Reaction SMILES (left to right): *N[C@@H](COP(=O)([O-])OCC(C)(C)[C@@H](O)C(=O)NCCC(=O)NCCSC(*)=O)C(*)=O.*N[C@@H](COP(=O)([O-])OCC(C)(C)[C@@H](O)C(=O)NCCC(=O)NCCSC(=O)CC(=O)[O-])C(*)=O.[H+]>>*N[C@@H](COP(=O)([O-])OCC(C)(C)[C@@H](O)C(=O)NCCC(=O)NCCSC(=O)CC(*)=O)C(*)=O.*N[C@@H](COP(=O)([O-])OCC(C)(C)[C@@H](O)C(=O)NCCC(=O)NCCS)C(*)=O.O=C=O
Status: approved, chemically balanced.
Gene Ontology function: GO:0004315 3-oxoacyl-[acyl-carrier-protein] synthase activity
Cross-references: MetaCyc RXN-19846
Specific form of: a fatty acyl-[ACP] + malonyl-[ACP] + H(+) = a 3-oxoacyl-[ACP] + holo-[ACP] + CO2 (RHEA:22836)

Enzymes curated in Swiss-Prot (5 proteins, 5 organisms):
- Mycobacterium bovis (strain ATCC BAA-935 / AF2122/97): kasA, 3-oxoacyl-[acyl-carrier-protein] synthase 1 (P63455; physiological direction left-to-right; by similarity)
- Mycobacterium leprae (strain TN): kasA, 3-oxoacyl-[acyl-carrier-protein] synthase 1 (Q9CBS7; physiological direction left-to-right; by similarity)
- Mycobacterium tuberculosis (strain ATCC 25618 / H37Rv): kasA, 3-oxoacyl-[acyl-carrier-protein] synthase 1 (P9WQD9; physiological direction left-to-right; curator inference; PMID:11600501, PMID:12464486, PMID:24108128)
- Mycobacterium tuberculosis (strain ATCC 35801 / TMC 107 / Erdman): kasA, 3-oxoacyl-[acyl-carrier-protein] synthase 1 (H8ESN0; physiological direction left-to-right; by similarity)
- Mycobacterium tuberculosis (strain CDC 1551 / Oshkosh): kasA, 3-oxoacyl-[acyl-carrier-protein] synthase 1 (P9WQD8; physiological direction left-to-right; by similarity)

Literature: PMID:19604480, PMID:11600501, PMID:16267284
